Valerate (cpd00597) in ModelSEED biochemistry

formula C5H9O2, charge -1, mass 101.0; SMILES CCCCC(=O)[O-]; InChIKey NQPDZGIKBAWPEJ-UHFFFAOYSA-M

Synonyms: CH3-[CH2]3-COO(-); Pentanoate; Pentanoic acid; Valerianic acid; Valeric acid; n-Pentanoate; n-Valeric acid; n-propylacetate

KEGG C00803; MetaCyc VALERATE; ChEBI 31011; BiGG pta

Formed in:
- H2O + Valeramide => NH3 + Valerate (rxn02105, EC 3.5.1.50)
- H2O + NAD + pentanal => NADH + 2 H+ + Valerate (rxn09972, EC 1.2.1.5)
- H+ [outside] + Valerate [third compartment] <=> H+ [inside] + Valerate [inside] (rxn12392)
- H2O + NADP + (E)-2-penten-1-al => NADPH + Valerate (rxn36481, EC 1.2.1.5)
- H2O + NAD + (E)-2-penten-1-al => NADH + Valerate (rxn36482, EC 1.2.1.5)
- H2O + NADP + pentanal => NADPH + 2 H+ + Valerate (rxn36641, EC 1.2.1.5)
- Acetate + Pentanoyl-CoA <=> Acetyl-CoA + Valerate (rxn45006)
- H2O + 1-hexadecanoyl-2-pentanoyl-sn-glycero-3-phosphocholine => H+ + Valerate + 1-Palmitoylglycerophosphocholine (rxn51342)
- H2O + pentanoate ester <=> Alcohol + H+ + Valerate (rxn52622)
- H2O + 1-octadecanoyl-2-pentanoyl-sn-glycero-3-phosphocholine => H+ + Valerate + 1-18:0-lysoPC (rxn53705)
- H2O + Pentanoyl-CoA => CoA + H+ + Valerate (rxn53815)
Consumed in:
- ATP + CoA + Valerate <=> PPi + AMP + Pentanoyl-CoA (rxn12287)
- ATP + NADPH + H+ + Valerate <=> NADP + PPi + AMP + pentanal (rxn56627)
- ATP + Valerate <=> ADP + pentanoyl phosphate (rxn58743)